One subsystem of OptFlux repository model iCyn731, a genome-scale metabolic model of an organism that the file does not name: 38 reactions and 15 genes.
The model file names no subsystems; reactions are grouped by the subsystem or pathway that their identifiers have in BiGG, VMH, KEGG or MetaCyc, so a group may be only a fragment of its pathway.

reaction | equation | compartment | EC | gene rule | PMID
Acetyl-CoA:carbon-dioxide ligase (ADP-forming) | ATP + Acetyl-CoA + H2CO3 => H+ + ADP + Phosphate + Malonyl-CoA | cytosol | 6.4.1.2 | Cyan7425_0400 and Cyan7425_0680 and Cyan7425_1480 and Cyan7425_3866 | -
malonyl-ACP:[acyl-carrier-protein] transferase | Malonyl-CoA + ACP => CoA + Malonyl-acyl-carrierprotein- | cytosol | 2.3.1.39 | Cyan7425_3992 | -
Octanoyl-[acyl-carrier protein]:malonyl-[acyl-carrier-protein] | H+ + Octanoyl-ACP + Malonyl-acyl-carrierprotein- => CO2 + 3-oxodecanoyl-acp + ACP | cytosol | 2.3.1.41 | Cyan7425_4505 or Cyan7425_4505 | -
(3R)-3-Hydroxydecanoyl-[acyl-carrier-protein]:NADP+ oxidoreductase | H+ + NADPH + 3-oxodecanoyl-acp => NADP + (R)-3-Hydroxydecanoyl-[acyl-carrier protein] | cytosol | 1.1.1.100 | Cyan7425_1782 | -
(3R)-3-Hydroxybutanoyl-[acyl-carrier-protein] hydro-lyase | (R)-3-Hydroxydecanoyl-[acyl-carrier protein] => H2O + (2E)-Decenoyl-[acp] | cytosol | 4.2.1.58 | Cyan7425_4499 | -
Decanoyl-[acyl-carrier protein]:malonyl-CoA | NADH + H+ + (2E)-Decenoyl-[acp] => NAD + Decanoyl-ACP | cytosol | 1.3.1.10 | Cyan7425_4281 | -
Decanoyl-[acyl-carrier protein]:malonyl-[acyl-carrier-protein] | H+ + Decanoyl-ACP + Malonyl-acyl-carrierprotein- => CO2 + 3-oxododecanoyl-acp + ACP | cytosol | 2.3.1.41 | Cyan7425_4505 or Cyan7425_4505 | -
(3R)-3-Hydroxydodecanoyl-[acyl-carrier-protein]:NADP+ oxidoreductase | H+ + NADPH + 3-oxododecanoyl-acp => NADP + D-3-Hydroxydodecanoyl-[acp] | cytosol | 1.1.1.100 | Cyan7425_1782 | -
(3R)-3-Hydroxybutanoyl-[acyl-carrier-protein] hydro-lyase | D-3-Hydroxydodecanoyl-[acp] => H2O + (2E)-Dodecenoyl-[acp] | cytosol | 4.2.1.58 | Cyan7425_4499 | -
Dodecanoyl-[acyl-carrier protein]:malonyl-CoA | NADH + H+ + (2E)-Dodecenoyl-[acp] => NAD + Dodecanoyl-ACP | cytosol | 1.3.1.10 | Cyan7425_4281 | -
dodecanoyl-[acyl-carrier-protein]:malonyl-[acyl-carrier-protein] | H+ + Dodecanoyl-ACP + Malonyl-acyl-carrierprotein- => CO2 + 3-oxotetradecanoyl-acp + ACP | cytosol | 2.3.1.41 | Cyan7425_4505 or Cyan7425_4505 | -
(3R)-3-Hydroxytetradecanoyl-[acyl-carrier-protein]:NADP+ | H+ + NADPH + 3-oxotetradecanoyl-acp => NADP + HMA | cytosol | 1.1.1.100 | Cyan7425_1782 | -
(3R)-3-Hydroxypalmitoyl-[acyl-carrier-protein] hydro-lyase | HMA => H2O + (2E)-Tetradecenoyl-[acp] | cytosol | 4.2.1.61 | Cyan7425_4499 | -
Tetradecanoyl-[acyl-carrier protein]:malonyl-CoA | NADH + H+ + (2E)-Tetradecenoyl-[acp] => NAD + Myristoyl-ACP | cytosol | 1.3.1.9 | Cyan7425_4281 | -
Tetradecanoyl-[acyl-carrier protein]:malonyl-[acyl-carrier-protein] | H+ + Myristoyl-ACP + Malonyl-acyl-carrierprotein- => CO2 + 3-oxohexadecanoyl-acp + ACP | cytosol | 2.3.1.41 | Cyan7425_4505 or Cyan7425_4505 | -
(3R)-3-Hydroxypalmitoyl-[acyl-carrier-protein]:NADP+ oxidoreductase | H+ + NADPH + 3-oxohexadecanoyl-acp => NADP + R-3-hydroxypalmitoyl-acyl-carrierprotein- | cytosol | 1.1.1.100 | Cyan7425_1782 | -
(3R)-3-Hydroxypalmitoyl-[acyl-carrier-protein] hydro-lyase | R-3-hydroxypalmitoyl-acyl-carrierprotein- => H2O + (2E)-Hexadecenoyl-[acp] | cytosol | 4.2.1.58 | Cyan7425_4499 | -
Hexadecanoyl-[acyl-carrier protein]:malonyl-CoA | NADH + H+ + (2E)-Hexadecenoyl-[acp] => NAD + hexadecanoyl-acp | cytosol | 1.3.1.10 | Cyan7425_4281 | -
3oxoacyl-acp synthase (c18:0) | hexadecanoyl-acp + Malonyl-acyl-carrierprotein- => CO2 + ACP + 3-Oxostearoyl-[acp] | cytosol | 2.3.1.41 | Cyan7425_4505 | -
acetyl-CoA:[acyl-carrier-protein] S-acetyltransferase | Acetyl-CoA + ACP => CoA + Acetyl-ACP | cytosol | 2.3.1.38 | Cyan7425_2500 | -
Acyl-[acyl-carrier-protein]:malonyl-[acyl-carrier-protein] | H+ + Malonyl-acyl-carrierprotein- + Acetyl-ACP => CO2 + Acetoacetyl-ACP + ACP | cytosol | 2.3.1.41 | Cyan7425_4505 | -
(3R)-3-Hydroxybutanoyl-[acyl-carrier protein]:NADP+ oxidoreductase | H+ + NADPH + Acetoacetyl-ACP => NADP + (R)-3-Hydroxybutanoyl-[acyl-carrier protein] | cytosol | 1.1.1.100 | Cyan7425_1782 | -
(3R)-3-Hydroxybutanoyl-[acyl-carrier-protein] hydro-lyase | (R)-3-Hydroxybutanoyl-[acyl-carrier protein] => H2O + But-2-enoyl-[acyl-carrier protein] | cytosol | 4.2.1.58 | Cyan7425_4499 | -
Butyryl-[acyl-carrier protein]:malonyl-CoA | H+ + NADPH + But-2-enoyl-[acyl-carrier protein] => NADP + Butyryl-ACP | cytosol | 1.3.1.10 | Cyan7425_4281 | -
butyryl-[acyl-carrier protein]:malonyl-[acyl-carrier-protein] | H+ + Malonyl-acyl-carrierprotein- + Butyryl-ACP => CO2 + 3-Oxohexanoyl-[acp] + ACP | cytosol | 2.3.1.41 | Cyan7425_4505 or Cyan7425_4505 | -
(3R)-3-Hydroxyhexanoyl-[acyl-carrier-protein]:NADP+ oxidoreductase | H+ + NADPH + 3-Oxohexanoyl-[acp] => NADP + D-3-Hydroxyhexanoyl-[acp] | cytosol | 1.1.1.100 | Cyan7425_1782 | -
(3R)-3-Hydroxybutanoyl-[acyl-carrier-protein] hydro-lyase | D-3-Hydroxyhexanoyl-[acp] => H2O + (2E)-Hexenoyl-[acp] | cytosol | 4.2.1.58 | Cyan7425_4499 | -
Hexanoyl-[acyl-carrier protein]:malonyl-CoA | NADH + H+ + (2E)-Hexenoyl-[acp] => NAD + Hexanoyl-ACP | cytosol | 1.3.1.10 | Cyan7425_4281 | -
hexanoyl-[acyl-carrier protein]:malonyl-[acyl-carrier-protein] | H+ + Hexanoyl-ACP + Malonyl-acyl-carrierprotein- => CO2 + 3-oxooctanoyl-acp + ACP | cytosol | 2.3.1.41 | Cyan7425_4505 or Cyan7425_4505 | -
(3R)-3-Hydroxyoctanoyl-[acyl-carrier-protein]:NADP+ oxidoreductase | H+ + NADPH + 3-oxooctanoyl-acp => NADP + (R)-3-Hydroxyoctanoyl-[acyl-carrier protein] | cytosol | 1.1.1.100 | Cyan7425_1782 | -
(3R)-3-Hydroxybutanoyl-[acyl-carrier-protein] hydro-lyase | (R)-3-Hydroxyoctanoyl-[acyl-carrier protein] => H2O + (2E)-Octenoyl-[acp] | cytosol | 4.2.1.58 | Cyan7425_4499 | -
Octanoyl-[acyl-carrier protein]:malonyl-CoA | NADH + H+ + (2E)-Octenoyl-[acp] => NAD + Octanoyl-ACP | cytosol | 1.3.1.10 | Cyan7425_4281 | -
3oxoacyl-acp reductase (c18:0) | H+ + NADPH + 3-Oxostearoyl-[acp] => NADP + 3-Hydroxystearoyl-[acp] | cytosol | 1.1.1.100 | Cyan7425_1782 | -
3hydroxyacyl-acp dehydratase (c18:0) | 3-Hydroxystearoyl-[acp] => H2O + (2E)-Octadecenoyl-[acp] | cytosol | 4.2.1.61 | Cyan7425_4499 | -
rxn07579 | NADH + H+ + (2E)-Octadecenoyl-[acp] => NAD + Stearoyl-[acyl-carrier protein] | cytosol | 1.3.1.10 | Cyan7425_4281 | -
Tetradecanoyl-[acyl-carrier protein]:malonyl-CoA | H+ + NADPH + (2E)-Tetradecenoyl-[acp] => NADP + Myristoyl-ACP | cytosol | 1.3.1.10 | Cyan7425_4281 | -
beta-ketoacyl-ACP synthase (2) | H+ + Acetyl-CoA + Malonyl-acyl-carrierprotein- => CoA + CO2 + Acetoacetyl-ACP | cytosol | 2.3.1.41 | Cyan7425_2500 | -
Palmitate:CoA ligase (AMP-forming) | H+ + ATP + CoA + Palmitate => PPi + AMP + Palmitoyl-CoA | cytosol | 6.2.1.3 | Cyan7425_1330 or Cyan7425_2876 or Cyan7425_4979 or Cyan7425_0001 or Cyan7425_3066 | -

Genes: Cyan7425_0400, Cyan7425_0680, Cyan7425_1480, Cyan7425_3866, Cyan7425_4281, Cyan7425_4499, Cyan7425_1782, Cyan7425_4505, Cyan7425_2500, Cyan7425_3992, Cyan7425_1330, Cyan7425_2876, Cyan7425_4979, Cyan7425_0001, Cyan7425_3066

Subsystem: Fatty acid biosynthesis